UMP biosynthesis via de novo pathway in Cupriavidus necator (strain ATCC 17699 / DSM 428 / KCTC 22496 / NCIMB 10442 / H16 / Stanier 337) (Ralstonia eutropha)

Class: Pyrimidine metabolism

Sub-pathway: (S)-dihydroorotate from bicarbonate
Step 2 of 3: Aspartate carbamoyltransferase catalytic subunit, gene pyrB (H16_A2913), UniProt Q0K7N2, EC 2.1.3.2
  carbamoyl phosphate + L-aspartate = N-carbamoyl-L-aspartate + phosphate + H(+) [RHEA:20013]
  Function: Catalyzes the condensation of carbamoyl phosphate and aspartate to form carbamoyl aspartate and inorganic phosphate, the committed step in the de novo pyrimidine nucleotide biosynthesis pathway.
  Evidence for the pathway: by sequence model
Step 3 of 3: Dihydroorotase, gene pyrC (H16_A0479), UniProt Q0KEE2, EC 3.5.2.3
  (S)-dihydroorotate + H2O = N-carbamoyl-L-aspartate + H(+) [RHEA:24296]
  Cofactors: Zn(2+)
  Function: Catalyzes the reversible cyclization of carbamoyl aspartate to dihydroorotate.
  Evidence for the pathway: by sequence model

Sub-pathway: orotate from (S)-dihydroorotate (quinone route)
Step 1 of 1: Dihydroorotate dehydrogenase (quinone), gene pyrD (H16_A1401), UniProt Q0KBT4, EC 1.3.5.2
  (S)-dihydroorotate + a quinone = orotate + a quinol [RHEA:30187]
  Cofactors: FMN
  Location: Cell membrane; Peripheral membrane protein
  Function: Catalyzes the conversion of dihydroorotate to orotate with quinone as electron acceptor.
  Evidence for the pathway: by sequence model

Sub-pathway: UMP from orotate
Step 1 of 2: Orotate phosphoribosyltransferase, gene pyrE (H16_A0224), UniProt Q0KF45, EC 2.4.2.10
  orotidine 5'-phosphate + diphosphate = orotate + 5-phospho-alpha-D-ribose 1-diphosphate [RHEA:10380]
  Cofactors: Mg(2+)
  Function: Catalyzes the transfer of a ribosyl phosphate group from 5-phosphoribose 1-diphosphate to orotate, leading to the formation of orotidine monophosphate (OMP).
  Evidence for the pathway: by sequence model
Step 2 of 2: Orotidine 5'-phosphate decarboxylase, gene pyrF (H16_A3157), UniProt Q0K6Y9, EC 4.1.1.23
  orotidine 5'-phosphate + H(+) = UMP + CO2 [RHEA:11596]
  Evidence for the pathway: by sequence model
